Reaction: 2-aminophenol (MNXM1100) + CO2 (MNXM13) = 3-hydroxyanthranilate (MNXM1108156) + H(+) (MNXM1)
Mass and charge balanced.
Compounds:
- 2-aminophenol (MNXM1100; chebi:18112), C6H7NO, charge 0, SMILES NC1=C(O)C=CC=C1
- CO2 (MNXM13; chebi:16526), CO2, charge 0, SMILES O=C=O
- 3-hydroxyanthranilate (MNXM1108156; chebi:36559), C7H6NO3, charge -1, SMILES NC1=C(C(=O)[O-])C=CC=C1O
- H(+) (MNXM1; mnx:PROTON), H, charge 1, SMILES [H+]

The same reaction in each source database:
- KEGG: 3-Hydroxyanthranilate <=> 2-Aminophenol + CO2
- ModelSEED: H+ + 3-Hydroxyanthranilate = CO2 + o-Aminophenol

Names: R02669; rxn726_p; rxn726_m
EC numbers: 4.1.1.-
Source identifiers: KEGG R02669, ModelSEED rxn01931, ModelSEED rxn31807, ModelSEED rxn31808
MetaNetX MNXR107654
